Organism: Saccharomyces cerevisiae S288c
Source: YEASTRACT+ (part 2 of 2)
Targets: 4350 genes: 373 with DNA binding evidence, 4259 with expression evidence, 282 with both
Sign: positive means that the factor raises the gene's expression

PMT1, SUB2, RPS16B, RPL13A, RPP1A, RPL31A, SYO1, RPS29B, BSC1, YDL023C, NOP1, RPL4B, TPI1, RPS13, IPT1, GIS1, MSH6, ALT2, VBA4, TRM1, ARO1, CCW22, YDR154C, HOM2, HMO1,
AHA1, YDR222W, HTB1, HTA1, ADK1, YDR274C, TLD1, PMP3, PHM6, SUM1, ASP1, YSP2, SVF1, RPP2B, ATO3, EFT2, NCB2, HPT1, ADE8, RPL12B, HKR1, TIF35, RPS18A, GUK1, MFA1,
RPL27B, IZH1, RPL37B, SAM2, GNP1, SNA2, YEL068C, AVT2, RPL12A, FRD1, GLY1, YEL045C, GDA1, HYP2, SPF1, VMA3, SNU13, PMP2, EDC3, SEC3, SPC25, GCD11, EDC2, ARB1, MXR1,
ERG28, TPA1, HOM3, HIS1, FCY2, RPL34A, HMF1, FCY21, CEM1, GPP2, RNR1, VTC1, ALD5, ILV1, MET6, RPS8B, KAP123, RPL23B, SHO1, DSE1, RPS26B, UBP5, FTR1, SPT15, UBP3,
PAB1, RPL22B, YFL032W, HAC1, STE2, BST1, VTC2, SPB4, SAD1, MET10, RPL2A, RPL29, PHO4, ZRT1, HXK2, GUS1, CSE1, ADE57, VRG4, RPS26A, XRN1, ROK1, ARI1, RPL9A, SEC27,
RPL1B, RPS2, PRP43, RPL28, YGL102C, DBP3, HNM1, OLE1, YGL039W, VIR1, AGA2, RPL24A, RPL30, SCW11, KAP122, PUF4, ERG4, PMA1, PEX31, VMA7, RPS25A, RPL26B, ACB1, RME1, MUP1,
ADE6, SPT4, VHT1, SMD1, PAC10, RPL11B, UTP22, VAS1, NOP7, YGR115C, RPS23A, PPT1, VSB1, SKN1, ENP2, RPL24B, CYS4, CHO2, NSR1, YGR160W, YGR176W, ATF2, RNR4, TYS1, HGH1,
HIP1, TDH3, SKI6, ADE3, YGR210C, ZPR1, RPS0A, TOS2, PFK1, ENO1, YGR259C, TNA1, MES1, YGR265W, SCW4, ZUO1, RPL8A, RPS20, PRS3, RPL14B, RPL27A, DED81, YHR020W, THR1, INM1,
YHK8, FSH1, CUP1-1, CUP1-2, SSZ1, DYS1, TRM5, ERG7, NOP10, OSH3, YHR078W, STE12, GAR1, HXT1, GGA2, FUR1, SPL2, YHR140W, RPL42B, CHS7, DSE2, RPC10, RTT107, MPC2, NMD3,
ENO2, OYE2, RIX1, RPS4B, BAT1, PHO12, IMD2, MCM10, RPL40A, AXL2, RPL16A, ASG1, SIM1, QDR2, RPI1, RHO3, PRM5, HIS5, LYS12, KTR7, SDS3, THS1, GPP1, RPL34B, MMF1,
SYG1, HIS6, FAF1, RPL2B, BAR1, MNT3, FAA3, SGN1, YAP5, MGA2, OPT1, ACO2, PHO90, ELO1, RPS14B, RPS22A, GON7, RPL17B, SWI3, CIS3, YJL152W, RPA34, TIF2, RPS21B, LCB3,
CCT7, PRM10, SAP185, VTC4, YJR015W, ILV3, RBH2, SSC1, KCH1, LIA1, RPL43B, RPS5, YJR124C, MET5, PMT4, RPS4A, HMS2, OXP1, UBA1, PTK1, LOT5, PRS1, RPL17A, SNU114, RPS27A,
YKL153W, GPM1, OAC1, ABF1, KTI12, YKL102C, YPF1, CWP1, SRX1, HOT13, TEF4, DHR2, YKL069W, NUP100, FBA1, TMA19, OAR1, SFK1, PHD1, IXR1, YKL030W, MAE1, MRT4, LAC1, RPL14A,
MET14, RSC4, YKR012C, PRY2, YSR3, RPS21A, TIF1, MTD1, RPF2, HBS1, RPL40B, MMP1, RPL8B, FPS1, HSP104, SSA2, PSR1, DRS1, PPR1, RPL15A, RPS0B, SHM2, RPL22A, BUD28, RPL10,
YLR076C, EMP70, YLR112W, ZRT2, STM1, ACS2, RPS31, CBF5, YLR179C, SAM1, TOS4, PWP1, NOP56, FRE1, CPR6, YLR217W, MAP1, YEF3, HSP60, RPS28B, YLR278C, NNT1, CTS1, RPS30A, GSP1,
EXG1, ACO1, RPL38, VRP1, YLR338W, YLR339C, RPP0, FKS1, RPL26A, ILV5, RSC2, RPS22B, ELO3, RPS29A, DUS4, RPL31B, INA1, IMD3, RPS1A, RPL6B, SST2, PHO84, NAB6, ATR1, VAN1,
NUP188, HMG1, RPL6A, RPS1B, NTE1, YML053C, PRP39, USA1, RPS18B, RPS17A, APT1, YML018C, YAP1, PLB2, ADI1, ERG5, MSN2, CCS1, ADH3, LAF1, ILV2, ASC1, ADE17, RPL15B, PKR1,
RRB1, RPL13B, NDE1, HSC82, RPL36A, ERG2, PFK2, GAS3, GUA1, RPL20A, ZRC1, TDA1, GOT1, ADH2, NIP1, DIA1, FET4, EGT2, RPS19B, RPL18B, TOS6, WSC2, HCH1, LYP1, GIS2,
SUI1, PPN2, SSB2, RIA1, RPL42A, YNL150W, PGA2, YNL146W, DBP2, YNL109W, YNL108C, RPS7B, MSK1, RPL16B, FKH2, RPL9B, SUN4, YDJ1, HHT2, HHF2, SIS1, PHO91, SMM1, DSE4, ENB1,
GRE2, PPM2, TRM13, HRP1, RPS19A, RPL18A, ZEO1, WSC3, IZH4, YPQ1, ADH1, BRX1, RPS15, RPP2A, YOL014W, HTZ1, CSI2, IZH2, SGT2, STD1, RPL3, NRT1, RKI1, RPS30B, DED1,
YOR225W, ISU2, RPL33B, SRL1, YOR248W, DSE3, HRK1, CAF20, YOR277C, RPS10A, YOR309C, SFG1, ALA1, YOR342C, RPS12, ERR2, FEX2, SAM3, SAM4, RPL36B, RBD2, HSP82, YPL238C, SUI3, RPL1A,
NIP7, TYW1, RPL7B, YPL197C, MRN1, SVS1, KES1, RPL33A, YPL142C, YPL136W, RPL5, TBF1, NAN1, IDI1, SSE1, NOG1, RPS6A, RPS9A, RPL21B, ALD6, SUR1, MNN9, CAM1, EGD1, SVL3,
VTC3, RQC2, RPA135, CMR3, YOP1, YPR044C, NHP6A, SPE3, TKL1, YTH1, PIN3, ORC4, BDH1, GCV3, CDC19, RBG1, EFB1, ADE1, SWH1, PHO11, YAR075W, BNA4, RPL32, RPL23A, YBL077W,
RPS8A, PTC3, FUI1, HEK2, YBL028C, RPL19B, LSM2, NCL1, FUS3, SCT1, HTA2, HTB2, NTH2, GPI18, RCR1, HHF1, HHT1, IPP1, MNN2, CPP1, YPK3, RPL4A, HMT1, RPS11B, BAP2,
TAT1, ALG14, PFF1, ECM33, RPL19A, SCP160, PRY3, TDH1, MHP1, IRC18, HCA4, YDR034C-C, YDR098C-A, YDR170W-A, YDR210C-C, YDR210W-A, YDR316W-A, YDR365W-A, LYS20, YER138C, YER137C-A, YER159C-A, YGR038C-A, YAR010C, YGR027W-A,
YGR161C-C, YJR027W, YJR028W, YJR026W, YLR157C-A, YLR227W-A, YLR256W-A, YLR410W-A, YML040W, YNL284C-A, YNL054W-A, YOL103W-A, YOR142W-B, YOR192C-A, YOR343W-A, YPL257W-A, YBL005W-A, YBR012W-A, YBL101W-A, AAP1, YCL020W, YFL002W-B, YGR161W-A, YHR214C-C, YML045W-A,
YMR046C, YMR051C

Microarray analysis - TF Over-expression vs WT (indirect evidence; Hou 2014, PMID 24237754). Strain cen.pk-113-5D. Condition: The strains were inoculated into SD-Ura medium and grown to OD600 nm = 0.4. 2 mM DTT was added into the medium to induce ER stress for 2 h. Genes positively regulated (1919):
FLO9, RXT2, VPS15, MMS4, FES1, VID24, AIM3, CMD1, YSA1, RAD16, LYS2, TKL2, MUD1, TPS1, ATG14, MEC1, YBR137W, YBR138C, ATG42, IRA1, RTC2, ARA1, APD1, CDC28, UBS1,
NPL4, UMP1, EHT1, SMP1, YPC1, PCH2, MSI1, YBR197C, DER1, COS111, LDH1, NGR1, MET8, SDS24, HPC2, ATG12, PCS60, TDP1, YBR225W, OM14, SWC5, PBP2, ERT1, THI2, VVS1,
GPX2, MTC4, RIB5, POP4, YBR259W, YPT10, SDH8, BIT2, UBX7, DPB3, SAF1, YBR284W, HAB1, APE3, YBR287W, BSD2, CTP1, SUL1, MAL31, MAL32, VBA3, FYV5, MIC10, KAR4, PBN1,
POF1, MGR1, PDI1, GLK1, GID7, ATG22, GRX1, LSB5, MXR2, STE50, SGF29, STP22, YCL002C, RER1, YCL001W-B, DFP3, RVS161, ADY2, ADP1, POL4, HSP30, PMP1, BPH1, RBK1, BUD5,
TAF2, RRT12, ARE1, TVS1, ATG15, CPR4, SOL2, FUB1, PTC6, AHC2, TRX3, ABP1, KIN82, HMRA2, HMRA1, GIT1, YCR099C, YCR102C, PAU3, THI13, AAD4, ADY3, GUD1, GYP7, MFG1,
PTP1, HBT1, FMP45, CDC13, YDL218W, RRI1, GDH2, PRR2, UGA4, GLE1, YCX1, RTN2, MGT1, YDL199C, ASF2, SNF3, NUS1, PPH22, MRX19, INH1, AIT1, GID12, PAR32, UGA3, UGX2,
SFA1, ENT1, STE7, ATG9, LDB17, YDL144C, CRD1, BPL1, ARF2, PPH21, CDC53, STF1, CDC48, HNT1, YDL124W, SNA4, IWR1, YDL114W, ATG20, TMA17, YDL109C, PHO2, GET3, BUG1, RPN6,
UBX3, NUR1, LUC7, YDL086W, NDE2, MRK1, MDH3, YET3, BDF2, COX9, PEX19, RAD59, YDL057W, KNH1, STP4, FAD1, GPR1, PRP9, MRX9, DIA3, GPD1, GPM2, RPN4, OSH2, RPT2,
PTC1, MED2, ATP16, NHP10, NTH1, RCR2, MAF1, RAD61, KCS1, MLG1, ATG31, NSI1, RAD28, PST2, YDR034C-A, NRG1, PST1, UBC5, OCA6, DOA4, FMP16, TPS2, RAD55, SED1, VPS41,
STN1, AFR1, UBC13, GIS1, BMH2, TMN2, ALT2, TMA64, APC4, KIN1, INO2, YDR124W, ECM18, SAC6, YDR131C, MRX16, PEX7, KGD2, NUM1, ENT5, CPR1, SSY1, NBP2, SEC5, CDC37,
STB3, HSP42, ARG82, SDH4, SAS4, UPS3, SND1, CAB5, VPS64, RAV2, COQ4, UME6, CPP2, AHA1, ADR1, MFB1, GTB1, YDR222W, CRF1, SIR4, PCF11, COX20, HEM1, LYS4, FMN1,
YDR239C, AMD2, PRP28, PEX5, TRS23, VHS1, YDR248C, YDR249C, PAM1, MET32, CTA1, HSP78, YAP6, SWM1, YDR262W, DIN7, GLO2, DON1, TLD1, PMP3, MTH1, MRX10, ZIP1, INM2, NSE3,
HRQ1, SSD1, ATP5, CPR5, PFU1, PIB1, RAD34, IPK1, MCM21, YFT2, SWA2, DAD4, TIM11, PEP7, PEX3, UBX5, MSN5, MRX8, YDR338C, HXT7, ATP22, GGA1, TFC6, ESC2, SEM1,
MOR1, YPR1, XRS2, FRQ1, ARH1, ATP17, SDH6, NKP1, MUS81, CIN10, RVS167, IAT4, SPT3, DFM1, ARO80, SNX41, RPN9, PPM1, PPZ2, SSN2, ECM11, TSA2, TFB3, PKH3, PRP3,
JIP4, PEX29, DIG2, PHO8, VPS72, VPS60, PKH1, IZH1, ITR1, SAM2, SPG3, PSP1, GMC1, EMI1, GRX2, EMI2, GRH1, URC2, SNA2, QCR7, APA2, KRE28, HSP31, STL1, IRC4,
YEL073C, RMD6, DSF1, PRB1, SOM1, PCM1, SDD1, YEF1, CYC7, UTR4, UTR5, ECM10, YEL025C, RIP1, URA3, PXP1, MMS21, PMP2, UBC8, GLC3, VAB2, PMI40, FMP52, PRE1, FAA2,
GPA2, YAT2, GAL83, ZRG8, YER034W, EDC2, PHM8, HVG1, YER039C-A, YEN1, MXR1, SPO73, CAJ1, JHD1, PIC2, HMF1, FCY21, FCY22, GPP2, ICL1, RGI1, MOT2, ARG56, ALD5, PTP3,
ICP55, YER079W, SBH1, DOT6, PTC2, MET6, TSC11, PUP3, SHC1, UBP9, UBC6, AST2, SSA4, RTT105, SLX8, AVT6, COM2, GLC7, RTR1, MAG1, DDI1, UBP5, SCC4, YER152C, PET122,
YER158C, SPT2, RAD4, GCG1, RPH1, RAD24, GRX4, TMT1, ECM32, BMH1, DMC1, ISC10, TOG1, YER186C, SNO3, SNZ3, AAD6, AGP3, AQY3, DAK2, ZNF1, ALR2, FMP32, SEC53, OTU1,
LAM5, YPT1, RIM15, AGX1, CAK1, CAF16, GAT1, PAU5, LPD1, HSP12, WWM1, SMC1, BLM10, YPI1, RPN11, FAR7, GSY1, IGD1, FAB1, ATG18, ROG3, ULI1, ECO1, PTR3, MET10,
QCR6, SAP155, IRC6, DUG1, CNN1, KGD4, PRE4, RPN12, HXK1, YGL258W-A, ADH4, FZF1, RMR1, PDE1, ANK1, HAP2, SAP4, VID30, KIP3, VAM7, POX1, MDS3, DSD1, COX13, COX4,
STR3, MND1, GTS1, ATG1, TOS3, MPT5, CUP2, RAD54, YGL159W, RCK1, ARI1, AMS1, LYS5, PEX14, INO80, RRT6, ROG1, GPI10, HUL5, SNT2, CWC23, SOH1, MET13, MON1, GPG1,
ARO5, VPS73, USE1, TOS8, VPS45, SPC105, NBP35, LIF1, MMS2, LCL3, MIY3, YGL081W, MPC1, MPS2, YBP2, PKP2, GEP7, OLE1, PRM8, MST27, ALG13, RIM8, OCH1, PNC1, VIR1,
PIB2, ATE1, SCL1, MPO1, LEU1, PMC1, COG7, RPN14, CDH1, CUL3, STF2, SEC9, SNU71, YGR016W, UGA1, MSP1, IMO32, GSC2, ACB1, KSS1, NQM1, RME1, TFC4, UFD1, FMP48,
MCO32, MUP1, LST7, VHT1, GID10, YGR067C, ROM1, PEX8, TWF1, PIL1, PDC6, CTT1, GTF1, CLD1, YGR111W, MEP1, VSB1, YGR126W, YGR127W, YGR130C, PEX4, PRE9, TPO2, VPS62, BTN2,
SKN1, THI4, ECL1, GPC1, GTO1, CYS4, RTS3, GTR2, CLC1, PEX35, PSD2, CBP4, QCR9, UBR1, BUB1, XKS1, FYV8, SNG1, YGR201C, PCT1, TDA10, TRX2, SLI1, RTA1, HSV2,
AMA1, MIC26, SPG1, YGR237C, PEX21, MPC3, LSC2, BRF1, CPD1, SOL4, MGA1, RIE1, PUP2, ENO1, COQ6, GND2, RAD2, FOL2, HUA1, YTA7, RTT102, BIO2, IMA1, MAL11, YHL042W,
MUP3, SBP1, GUT1, ECM29, RIM101, YHL026C, SNF6, RIM4, SPO11, AIM17, OPI1, APM2, DUR3, YHL012W, ETP1, YAP3, YHL008C, SHU1, HSE1, QCR10, LEU5, NEM1, STP2, SOD2, VPS29,
SPO13, YSC84, YSC83, ARG4, DAP2, YHR033W, PIH1, DOG2, DOG1, COX6, HTD2, TRM5, QNS1, PPE1, SAE3, LAM4, KSP1, SAM35, RTC3, HXT5, PAL2, KIC1, SBE22, GRE3, YPT35,
TRR2, ERP5, YHR112C, APE4, EPT1, NDT80, IGO2, WSS1, SPL2, YHR138C, SPS100, CRP1, TDA11, PEX18, YAP1801, ATG7, FMO1, STB5, OYE2, GPI16, NVJ1, AIM46, RPN10, SMN1, CRG1,
CSS1, SOA1, YIL165C, NIT1, POT1, GUT2, RRD1, VPR1, ATG32, SSL2, OM45, KGD1, AYR1, SDP1, HOS4, COX5B, YIL108W, PFK26, SLM1, SHQ1, YIL102C, XBP1, SGA1, FYV10, LYS12,
AIM19, RCI37, SER33, HOP1, PCI8, RNR3, FIS1, YRB2, ARC15, SNP1, VHR1, YIL055C, MMF1, PCL7, MET30, PIG2, PKP1, GVP36, APQ12, CST6, CAP2, BCY1, ULP2, ATG45, VID28,
DOT5, NAS2, CFD1, INP51, YIL001W, MPH1, AIM21, EGH1, VLD1, YIR016W, MET28, YAP5, MND2, DAL2, DAL3, MGA2, LYS1, NRE1, IRC24, HYR1, GTT1, YPS6, YIR042C, HXT9, YJL213W,
OPT1, PEX2, YJL206C, ACO2, ATG36, QCR8, HAL5, TPK1, YJL163C, FMP33, HSP150, FBP26, VPS35, INO1, DAS1, SMT1, YAK1, GLG2, YJL132W, PBS2, MTC1, NCA3, IME2, GSM1, MEF2,
GSH1, LSB6, CHS6, RNR2, BBC1, TPH3, VTC4, CYR1, SYS1, PRE3, SAG1, MHO1, MET3, SPC1, CAL4, TES1, REC107, LSM8, BNA1, RAV1, RAD26, HUL4, MLO127, ISY1, HIT1,
APS2, PTK2, MNN14, OPI3, HOC1, MIR1, BNA2, YJR079W, EAF6, ACF4, TMH11, STE18, BIR1, JSN1, FIP1, SFC1, YJR096W, YJR098C, YUH1, VPS25, SOD1, ECM27, LIH1, ABM1, CPA2,
YJR114W, YJR115W, TDA4, DMO1, ATP2, VPS70, MNS1, MCM22, MET5, IML1, HOM6, IPA1, YJR142W, YJR149W, DAN4, DAL5, YJR154W, AAD10, MCH2, JEN1, OXP1, UBA1, ADD66, MNN4, PTK1,
PEX1, SDS22, HYM1, PXA2, FAS1, TPO5, NNK1, KKQ8, PIR3, YKL162C, RCN1, APE2, NNR2, MCR1, SDH1, AVT3, RPT1, MRP8, SDH3, RCI50, RMA1, MYO3, YPK1, SSH4, DGR2,
SBA1, HAP4, YKL107W, APE1, HSL1, YPF1, MTC2, YJU3, MBR1, YKL091C, CUE2, SRX1, MDH1, MUD2, YNK1, YET1, MNR2, MSN4, BLI1, ASK1, LPX2, CSE4, VPS24, NFU1, RGT1,
UGP1, TUL1, GPX1, SKA1, CDC16, SPT23, RAM2, ATP7, ARC19, PRP40, CAP1, BYE1, MET14, YKR005C, FOX2, FPT1, YPT52, HEL1, YKR018C, IRS4, VPS51, NTR2, RQT4, YKR041W, PLN1,
FMP46, TRK2, YSR3, RHO4, GLG1, KTR2, TFA2, OAF3, CCP1, GPT2, MET1, ECM4, VPS501, OMA1, TGL4, SRL3, ESL2, PCK1, SIR1, MHT1, MMP1, GTT2, HSU1, JLP1, YLL056C,
YCT1, YLL053C, AQY2, COF1, RNP1, SDH2, VPS13, UBI4, FRA1, ISA1, HSP104, POM33, KNS1, BPT1, MMM1, THI73, SSK1, NSE1, LOT6, PML1, PSR2, UBR2, SNF7, ADE16, YLR030W,
YLR031W, MLH2, COX12, NRS1, XYL2, BOS1, EMP46, GAL2, ARP6, SMC4, SUL2, NYV1, GIS3, HRT3, APC9, LCL2, REX3, YLR108C, AHP1, CLF1, TML25, SRN2, YPS1, YPS3, YLR126C,
DCN1, USB1, CKI1, SLX4, RKM5, PUT1, GID11, PCD1, YLR152C, ASP3-1, YLR156W, SHH4, PUS5, SEC10, UPS2, TAG1, IDP2, YLR177W, TFS1, ATG26, NCW2, PBA1, COQ9, HMX1, ENT2,
HRD3, ATG38, CPR6, MSC3, CCC1, UCC1, YLR225C, ADY4, TOP3, VPS34, CSC1, IRC20, RCK2, SYM1, NDL1, YLR257W, GSY2, BOP2, DCS1, CMG1, PIG1, YLR278C, ECI1, COQ11, SEC72,
ATP14, YLR297W, YHC1, ECM38, MET17, ATG39, CWC24, TMA10, REC102, VRP1, YLR345W, KAP95, ORM2, LUG1, ATG33, VPS38, STE11, GRX8, MDM30, ARC18, ROM2, VID22, STP3, FBP1, CSR1,
VAC14, REH1, STE23, ART10, COX8, BDF1, BLS1, RPN13, DCK1, ATG17, TUS1, MAG2, ATG23, ECM30, NGK1, FMP27, NBP1, YLR460C, YML131W, ERO1, MSC1, PHO84, NDI1, NGL3, NAB6,
YML108W, PML39, TSL1, RAD10, RPM2, UFO1, AIM33, ATP18, CFF1, DAK1, ITT1, HUG1, SML1, CMP2, CYB2, PRM6, CAT2, VPS71, SRC1, USA1, TSA1, CVM2, UBX2, RAD33, MIN4,
GIS4, TRM12, GLO1, YML003W, VRL1, MVP1, PLB1, ADI1, FMS1, MAC1, UBC7, CSI1, TAP42, FAR8, RSF1, RCH1, MIH1, MSN2, SUB1, YET2, ARA2, STB2, AAC1, ARG7, KAR5,
UBX4, AVO2, MOT3, ABF2, IRC21, VPS20, ISF1, YMR085W, SEG1, PDL32, YMR090W, MTG1, MUB1, SRT1, YPK2, PGM2, YKU80, SPG4, HFD1, EUC1, MED11, YMR114C, SHH3, GID8, GAT2,
RIM11, SIP5, NDE1, LDO16, YIM1, RIM13, YMR155W, TPP1, YMR158C-A, CVM1, MSS11, PAH1, ALD3, ALD2, EAR1, DDR48, PAI3, SIP18, ECM5, FPY1, CTL1, YMR181C, ADD37, RTP1, YMR187C,
SPG5, YMR196W, VTI1, RAD14, YMR206W, DML1, TRS130, ESC1, MRE11, ORA1, TAF7, RNH1, GAD1, HOR7, GFD1, COX7, ROY1, TPS3, YMR262W, YMR265C, URA10, DSK2, PRM15, CAT8, YKU70,
TDA1, GSR1, PRC1, ADH2, UBP15, FKS3, GLC8, PRE5, YMR315W, DIA1, SNO4, ERR3, AAD14, RPD3, KRE1, HXT14, PFS2, DAL82, RFA2, BXI1, YPT11, RIM21, MSB3, CUS2, HCH1,
MET2, BOR1, GOR1, BNI1, IST1, LTO1, TEX1, RAD50, MPA43, CWC25, ATG2, ZWF1, LAP3, CNM67, ATG4, MGS1, PPN2, IES2, VID27, YNL208W, SPS18, SPS19, NNR1, SLZ1, YNL195C,
YNL194C, YNL193W, DUG3, RHO5, MDG1, APC1, FMP41, YNL165W, YGP1, ASI2, IGO1, NSG2, CUZ1, PGA2, ALF1, LSM7, YNL146W, MPF1, MEP2, EAF7, YNL134C, FYV6, NRK1, DCP2, MLS1,
DMA2, YNL115C, YAF9, LEU4, MET4, OCA1, PHO23, APP1, YPT53, YNL092W, TPM1, APJ1, MKS1, MTQ1, POR1, VAC7, COX5A, SFB2, SLM2, YIP3, BOP3, YNL040W, NCE103, FAP1, ARK1,
PBI2, HEF3, IDP3, SIS1, LST8, CIT1, ATO2, SWM2, ATG3, CSE2, PRP2, YNR014W, ACC1, ARE2, HUB1, SOL1, EGO4, ARC35, FPK1, LYS9, BIO5, BIO4, BIO3, YNR061C, PDR18,
YNR071C, BDS1, YOL163W, YOL162W, YOL159C-A, CSS3, HXT11, HPF1, GRE2, PEX11, RTC1, HRT1, GAS4, YOL131W, VPS68, YGK3, MDH2, MCH4, RRI2, MSN1, SKM1, MSB4, MDY2, SHR5, INO4,
YOL107W, NDJ1, IZH4, PKH2, HAL9, MPD2, DUF1, PHM7, ATG34, ATG19, IRA2, AVO1, ATP19, DSC2, INP54, MET22, MAM3, THI20, PSH1, DDR2, RRT8, PSK2, PEX15, NTG2, NGL1,
PRE6, YOL036W, SMC5, OPI10, SIL1, LAG2, TLG2, CMK2, HRD1, PLB3, MDM12, COQ10, IZH2, YSP3, DNL4, SGT2, ROD1, YOR019W, AHC1, STI1, CRS5, HMS1, AKR2, SHE4, PEP12,
GLO4, CUE5, IRC23, TMC1, VHS3, SGT1, ASE1, LPL1, SLD7, YOR062C, YNG1, CYT1, GYP1, UFE1, SKI7, VPS21, PTC5, YOR097C, KTR1, CRC1, OST2, YOR111W, CIM1, RTC5, RIO1,
GCY1, PFY1, UBP2, ORT1, VPS17, BAG7, SIA1, RUP1, MDM32, SMP3, ATG40, ISN1, NFI1, PNS1, YRR1, DDP1, YRM1, DCS2, MED4, HEM15, MPC54, GAC1, SYC1, DCI1, LAS17,
GSP2, YOR186W, IES4, SPR1, ULS1, THI72, LIP5, MCA1, AIM41, RCN2, DSC3, HER1, MCP1, WTM1, DFR1, DGA1, CLP1, TUM1, OSW1, HNT3, RPN8, GPN2, RBL2, HRK1, TPO4,
MOD5, HUA2, RDL1, MPD1, YOR289W, YOR292C, MBF1, CPA1, MCH5, FAA1, HSH49, PMT3, FRT1, PDR10, SCD5, MIP1, KRE5, TYE7, PYK2, PUT4, CIN1, MNE1, MEK1, TFB6, PRE10,
PIP2, GPB1, ALD4, ATF1, AMF1, RDR1, YOR385W, PHR1, FDH1, PAU21, SAM3, PBI1, ATP15, PLC1, YPL264C, FUM1, THI21, ATG41, GYP5, YPL247C, HSP82, ENV7, NSL1, FAS2, USV1,
YPL229W, CHP1, GRE1, FMP40, PCL8, SAR1, THI6, LEA1, IPL1, PGC1, HRR25, TPK2, AFT2, CSM4, OXR1, MIY2, POS5, MF(ALPHA)1, UIP4, CTI6, PPQ1, CUP9, NIP100, OYE3, DAP1,
REV3, MLH3, YPL162C, PET20, PEP4, RRD2, YPL150W, ATG5, PXA1, FRK1, SPP1, ISU1, ODC1, SPO19, RNY1, DBP1, YPL113C, GDE1, CQD1, DPC25, ATG21, PNG1, EEB1, YDC1, BRO1,
ATP4, YPL077C, YPL071C, MUK1, MFM1, LCL1, LGE1, LEE1, OAZ1, ARL3, DIG1, CAM1, SGF11, ELC1, VPS16, SSN3, YPL039W, PMA2, ERG10, SMA1, RAD1, VTC3, IRC15, CIP1, RET3,
NCR1, LSP1, ULA1, CIT3, YPR003C, HAL1, ICL2, REC8, HAA1, CMR3, YPR015C, ATP20, EAF3, CCL1, ATH1, YOP1, CSR2, ERV2, TIP41, THP3, ATG11, SMK1, JID1, ROX1, OPY2,
MRL1, GRS2, MDM36, ASA1, SUA7, ASR1, RDS3, LEC1, TMH18, PRE2, ISR1, YTH1, GLD1, DBF20, RGC1, RRG8, HOB2, AXL1, YPR127W, MSS18, YPR147C, YPR148C, NCE102, SUE1, URN1,
PIN3, NCA2, TPO3, CUR1, GPH1, RHO1, MET16, NUT2, YPR172W, CSA1, BET2, PRP4, AOS1, GDB1, ATG13, QCR2, AQY1, HPA2, GDH3, BDH2, BDH1, GPB2, PEX22, ACS1, OAF1,
AIM2, YAL037W, FUN19, PRP45, GIP4, SNC1, FRT2, SAW1, PSK1, TPD3, SYN8, CYS3, FUN14, SSA1, VPS8, CDC15, PAU7, DFP1, UIP3, YBL111C, ECM21, ATP1, MRX3, ROX3, HOI1,
ATG8, SSA3, SEF1, PRX1, YEL1, IAI11, SHP1, SEC17, MOH1, COR1, ECM13, PRE7, ERD2, POL12, RIB1, PET9, YBL029C-A, RRN10, HAP3, APN2, PEP1, FUS3, ACH1, LAA2, ECM15,
NTH2, UGA2, FLR1, IPP1, YBR013C, GAL7, ETR1, EDS1, PDX3, ATP3, FIG1, QDR3, GIP1, ZTA1, FMP23, RFS1, YBR053C, YRO2, MRX18, AKL1, YBR062C, CNM1, ECM2, NRG2, YBR071W,
HSP26, RDH54, ECM8, UBC4, YBR085C-A, ALY2, TAX4, JEM1, YJL068C, BNA3, IKS1, PEP8, TDH1, UBX6, RTT101, SDH9, SNX4, KAR2, BET4, MAD2, YAL067W-A, YBR200W-A, COQ21, YCL012C, YCR024C-B,
YDR003W-A, YDR182W-A, CSH1, YDR524W-A, LYS20, IMP21, YER053C-A, YER078W-A, YER175W-A, YFL041W-A, YGR109W-B, YGR146C-A, YGR204C-A, YHL009W-B, YHR007C-A, YHR050W-A, YJR151W-A, YKL068W-A, LYS21, HSK3, RRT15, DPA10, YSF3, GIP2, YMR175W-A,
MIN3, YNL277W-A, DGR1, SLO1, YNR075C-A, MCO10, YOR032W-A, YOR376W-A, COA2, YPL119C-A, YPL038W-A, YAL016C-B, YBL101W-A, YBL039W-A, MNC1, YJL077W-B, YBL101W-C, YGR174W-A, YOR034C-A

Microarray analysis - TF Over-expression vs WT (indirect evidence; Hou 2014, PMID 24237754). Strain cen.pk-113-5D. Condition: The strains were inoculated into SD-Ura medium and grown to OD600 nm = 0.4. 2 mM DTT was added into the medium to induce ER stress for 2 h. Genes negatively regulated (1750):
TIM12, PHO3, YBR096W, YMC2, SND3, CYC8, CBP6, GRS1, MRPL36, SHE3, HSL7, BMT2, MAK5, SUP45, ADH5, MRPS9, RPB5, CNS1, AMN1, IFA38, TOS1, SEC66, SWD3, FZO1, RPS6B,
MBA1, GDT1, RPS9B, RPL21A, RIM2, MCM7, KTR3, FTH1, ERV15, MCX1, DAD3, AAG1, ENP1, HIS7, ARO4, MRPS5, DUT1, TAE1, MIC12, TSC10, REI1, MRPL37, EFM2, MRPL27, SSH1,
PAU24, VAC17, KRR1, SPB1, KTA1, EMC1, SRO9, GFD2, RRP7, HIS4, AGP1, KCC4, BUD3, MRPL32, CTO1, RBP95, CWH43, YCR023C, SLM5, RPS14A, ELO2, PHO87, YCR043C, PER1, IMG1,
ACL1, RSC6, THR4, PWP2, YIH1, TAH1, BUD31, HCM1, SED4, IMG2, RSA4, PAT1, TUP1, YCR087C-A, YCR090C, MSH3, CDC50, YDL241W, LRG1, SSB1, HO, GCS1, DTD1, TIM22, NOP6,
SHR3, NHP2, HEM3, MRPL11, TRM8, GGC1, RPL35A, RBS1, VMA1, RPL41A, DLD2, DLD1, NRP1, FAP7, DMO2, CMR1, CLB3, SAS10, RPC53, NOP14, COP1, CCT4, RPO21, RPP1B, UBP1,
EXP1, HEM25, CYK3, NUP84, TRM3, MSS2, SRP14, YDL085C-A, SUB2, RPS16B, RPL13A, RPP1A, RPL31A, BRE1, AHK1, UBC9, SYO1, RPS29B, TSR1, SLC1, LHP1, MRP10, NAT1, PRM7, YDL038C,
PUS9, SLM3, DBP10, TSC13, NOP1, MCD1, RPL4B, GCV1, DAS2, FAL1, SES1, RPS11A, KRS1, RSM10, RPC11, MAK21, YDR061W, LCB2, RPS13, IPT1, PPH3, SHU2, PET100, RRP8, RRP1,
VTC5, RLI1, DNF2, ARX1, MRX14, MRPL1, VBA4, TRM1, ARO1, RUB1, SAN1, MKC7, SWI5, GIR2, ACL4, TRM82, SUP35, RSM24, SCC2, ATC1, RVB1, HST4, MSS116, CBS2, RKM2,
GCD6, TCP1, ADK1, RTN1, MRPL7, MNN10, BTT1, RKM4, EXG2, AKR1, HEL2, MSW1, CCC2, PHM6, MGP12, SRP101, MHR1, BFR2, PRO1, CFT1, SRB7, SUM1, TFB1, OMS1, ASP1,
MRPL35, UTP4, YSP2, GPI8, MRPS28, FCF1, YDR341C, MRP1, SBE2, TRP4, CNL1, BCP1, DXO1, BCS1, YRA1, COI1, RPP2B, ATO3, EFT2, SAC7, SHE9, SXM1, UTP5, HPT1, DIT1,
RPB7, MRP20, PDR15, ADE8, RRP17, ERD1, YDR415C, RPL12B, RAD30, HKR1, BNA7, TIF35, CYM1, DOT1, APT2, RPS17B, UTP6, RPS18A, YHP1, GUK1, NHX1, MRPL28, RMT2, UGO1, RPL27B,
TRS31, SNM1, RIB3, MZM1, RSM28, PUF6, RPL37B, PLM2, GIN4, GNP1, SDH7, YDR514C, SLF1, SPS1, FDC1, YDR541C, DLD3, SIT1, POL5, RPL12A, MAK10, RML2, TCA17, GTA1, GDA1,
UTR2, ANP1, MCM3, SNU13, YEL023C, GEA2, TIM9, NPP2, EDC3, VAC8, GCN4, YEA4, GIM4, IRC22, NOP16, NUG1, TMA20, NTF2, GCD11, SMB1, YPT31, FIR1, ARB1, ERG28, ISD11,
TPA1, RSM18, HIS1, FCY2, RPL34A, PET117, CEM1, VHR2, RNR1, RPS24A, YER076C, AIM9, SER3, UTP7, LDM1, ILV1, AIM10, TRP2, AIM11, RPS8B, NUP157, GLE2, KAP123, LSM4, TMN3,
RPL23B, SHO1, YCK3, DSE1, NSA2, LCP5, RPS26B, YER137C, FTR1, LSM5, SPT15, OXA1, CHD1, PAB1, DNF1, ADK2, RAD3, YFL065C, YFL051C, EMP47, RGD2, FET5, RPO41, MOB2, RPL22B,
HAC1, STE2, BST1, FRS2, YFL012W, VTC2, DEG1, LOC1, NIC96, SAD1, YFR006W, YFH7, GCN20, YFR018C, CDC14, RPL2A, RRT5, RPL29, RSC8, IRC5, RMD8, COS12, YGL262W, VEL1, HXK2,
RAI1, GUS1, MTO1, ADE57, TAN1, EMC4, YGL230C, VRG4, NCS6, ARO8, MCM6, GCN1, RPS26A, TPN1, ROK1, SUA5, HUR1, SUT1, CDC43, ARO2, RPL9A, TIP20, MRF1, FLC3, RPL1B,
RSM23, RPS2, CDC20, NSA1, RMD9, ARC1, RPL28, YGK1, LSG1, SRM1, NUP145, GUP1, SCY1, DBP3, RPL7A, AFT1, RPB9, MNP1, MRH4, TIF4632, HEM2, RPL24A, RPL30, CGR1, SCW11,
CWH41, STT3, ALK1, GET1, KAP122, PUF4, ERG4, ERG26, EFM5, MSB2, YGR017W, DPC29, RPS25A, ERV1, RPL26B, YGR035C, BUD9, YGR054W, SPR3, ADE6, COX18, SPT4, SMD1, MRPL25, PAC10,
SLX9, TOM20, MRP13, RPL11B, NNF2, UTP22, DRN1, VAS1, NOP7, VMA21, CLB1, CLB6, SHY1, RPS23A, NUP57, PPT1, ASN2, UTP8, ENP2, NAT2, RPL24B, CCM1, RSR1, MTR3, NSR1,
TIF4631, MRPS35, PUS6, MSM1, YIP1, RBG2, ERG1, ATF2, TIM13, TYS1, HGH1, HIP1, SKI6, PMT6, ELP2, YCH1, ADE3, MVB12, CIR1, SER2, YGR210C, ZPR1, RPS0A, RSM27, GPI1,
CCH1, MRPL9, TOS2, DIE2, SMI1, YHB1, KEL2, PFK1, SDA1, MTM1, TNA1, SAY1, MES1, YGR266W, EFG1, YGR272C, SCW4, PXR1, UPA1, ZUO1, DFP4, ARN1, EFM1, VMR1, RPL8A,
YHL017W, RPS20, YLF2, OTU2, PRS3, STE20, MRP4, LAG1, RPL14B, TIM10, RPL27A, DIA4, ARD1, DED81, YHR020W, RPS27B, YHR022C, MYO1, MAS2, THR1, VMA16, YHI9, BRL1, RRF1, MSC7,
SRB2, NCP1, DDE1, YHK8, SMF2, CIC1, YHR054C, FYV4, VMA22, GIC1, RPP1, SSZ1, RRP3, SSF1, DYS1, RRP4, NOP10, LRP1, STE12, IPI1, NAM8, RPF1, GAR1, MSR1, HXT4,
HXT1, TRA1, GEP4, BIG1, CDC12, GGA2, CTM1, COX23, TOM71, MSH1, YHS7, FUR1, NSG1, ARO9, YHR140W, RPL42B, DSE2, RPC10, DCD1, MRPL6, IMP3, SKG6, SPO16, RTT107, MPC2,
THP2, MTG2, DBP8, NMD3, SPC97, CTR2, SVP26, SSP1, EGD2, UTP9, RIX1, PPX1, RPS4B, MNL1, YHR213W, IMD2, AIM20, COA1, RPL40A, PAN6, FLX1, RPL16A, FKH1, ASG1, MET18,
RRT14, SIM1, QDR2, RHO3, PRM5, HIS5, POR2, HPM1, DPH1, FMC1, BMT5, RSM25, UTP25, KTR7, AIR1, THS1, MAM33, RPS24B, EFM4, YIL060W, RGI2, GPP1, RPL34B, DFG10, CBR1,
TED1, TIM44, RPB3, HIS6, FAF1, RPL2B, SNL1, BAR1, PDR11, TIR3, FAA3, URM1, SGN1, DJP1, PRI1, SQT1, GAT4, FLO11, MRS1, DAL81, YVH1, DCG1, DAL7, YJL218W, CBP1,
NUC1, PRP21, ECM25, PHO90, UBP12, ELO1, CDC6, YJL193W, SOP4, RPS14B, RPS22A, RPL39, MNN11, RBH1, ATP12, PFD1, RPL17B, TOH1, CIS3, FAR1, RPA34, SFH5, TIM17, TIF2, RPS21B,
LCB3, MRS3, URA2, GCD14, LSM1, ALB1, RPE1, YJL118W, ASF1, CCT7, GZF3, UTP10, PAM16, SAP185, PHS1, MRPL49, RRN7, CCT3, RPC17, NOP9, CCT8, OST1, MPP10, MRX12, SUI2,
GPI14, TMA22, YJR015W, ILV3, GEA1, PET191, URB2, NUP85, POL32, SSC1, ANB1, YJR056C, RPA12, CCT5, HAM1, LIA1, AIM24, BUD4, IME1, RPL43B, JJJ3, RSM26, NNF1, RSM7, IBA57,
RPS5, YJR124C, NMD5, XPT1, TIM8, TTI2, PMT4, HMS2, BAT2, URA1, YRA2, SAC1, TRP3, STE6, EMC3, LOS1, MIA40, MST1, SPE1, LOT5, PRS1, RPL17A, LST4, ZRT3, EBP2,
MRPL38, MRP49, PIR1, RPS27A, RSM22, SRP102, RPC25, LTV1, MRPL31, CMC1, SHE2, PMU1, SRP21, OAC1, VPH2, AAT1, UTP11, CWP1, CYT2, HOT13, RRP14, TEF4, VMA5, DHR2, PSG1,
YKL069W, NUP100, TMA19, MDM35, PRI2, PHD1, PTM1, YKL033W-A, TTI1, IXR1, MAE1, TCD2, SWD2, URB1, MRT4, LAC1, SFT1, RPL14A, AUR1, MRP17, MRPL13, DBP7, GCN3, SAP190, CAF4,
UTH1, SHB17, TRM2, RPS21A, UTP30, PAM17, AIM29, MSA2, TRZ1, MTD1, RPF2, NUP133, MRPL20, PXL1, SRP40, PTR2, RPL40B, BAS1, PAU18, YLL054C, FRE6, YBT1, RPL8B, FPS1, ATG10,
RIX7, SSA2, SPA2, DPS1, PUF3, YEH1, SOF1, COX17, DRS1, LMO1, ORC3, RTT109, NOC3, CMS1, PAM18, RLP24, TEN1, PPR1, MEU1, POM34, YEH2, SDO1, IZH3, SED5, RPL15A,
RAD5, SMF3, YLR036C, RPS0B, MLO50, FCF2, ERG3, SHM2, REX2, FRS1, RPL22A, BMT6, SND2, SPC3, PET309, FYV7, MEF1, RGR1, RFU1, RPL10, FMP25, EMP70, RAX2, ALT1, XDJ1,
MIM2, CDC45, REA1, DIP2, PDC5, SLS1, RRN5, DPH6, SPE4, STM1, MAS1, RPS31, CBF5, SWI6, RPL37A, EMG1, SKG3, HCR1, PWP1, NOP56, MSS51, QRI5, TUB4, CRR1, FRE1,
COA4, RSA3, UTP13, IFH1, CDC42, LIP2, GPN3, MAP1, YEF3, CQD2, HSP60, TMA7, RPS28B, YCS4, MCM5, YSH1, NNT1, CTS1, YLR287C, GUF1, GCD7, GSP1, MRPL15, CDC3, TAD3,
EST2, BUD6, MMS22, RPL38, MID2, RPS25B, NUP2, SGD1, RPP0, SPO77, FKS1, GAS2, RPL26A, CIS1, ILV5, ADE13, YLR363W-A, RPS22B, ELO3, CTF3, NAM2, IKI3, RPS29A, AFG2, SKI2,
DUS3, SEI1, DUS4, RPL31B, UTP21, CTR3, INA1, CDC73, YLR419W, URA4, CRN1, IMD3, TSR2, MRPL4, SEC39, RPS1A, ECM7, RPL6B, FPR4, LEU3, RIF2, YLR456W, COX14, RSC9, PGA3,
ATR1, VAN1, TAF8, DAT1, BUL2, URA5, SEC65, MDM1, CUE4, VPS9, YML096W, GIM5, UTP14, ALO1, TUB1, YML082W, DUS1, HMG1, RPL6A, TEM1, RPS1B, OGG1, NTE1, IMD4, YML053C,
SUR7, AIM32, GSF2, PRP39, RRN11, YMD8, CGI121, NDC1, RPS18B, YML6, RPS17A, NSE5, APT1, OST6, YML018C, PSP2, PPZ1, TAF11, TRM9, MRPL39, ERG6, CDC5, AIM34, TAF4, PLB2,
ANY1, HXT2, CLU1, YMR013W-A, BUD22, PEX9, MRPL3, HOF1, ARP9, CSM3, ERB1, STV1, FET3, SEN15, RNA14, SOV1, PDS5, NAM7, ADH3, YTA12, UTP15, CTF13, SNO1, SNZ1, ATP25,
LAF1, ILV2, ASC1, ADE17, PKR1, STO1, POM152, RRB1, RPL13B, RPS16A, FDO1, TIF34, LDO45, AIM36, MRPS8, DNF3, MME1, MMT1, SPT21, RGM1, MRPS17, GCV2, GYL1, MRPL24, RPL36A,
ROT1, ERG2, TOM40, PFK2, ERG12, YMR209C, EFR3, GAS3, GUA1, FMP42, FSH2, MRPL44, MTF1, RRP5, RPS10B, TRI1, RNA1, RNT1, YHM2, RPL20A, ZRC1, FAA4, PET111, TRM732, TIF11,
RSN1, PPA2, TMA23, RRN9, SCS7, ZDS1, RCE1, GPI12, NGL2, MRPL33, DSS1, HAS1, GOT1, HER2, LCB1, ADE4, GAS1, PSE1, NIP1, UPA2, ELP6, ADH6, FET4, YMR321C, MDJ2,
EGT2, PFA3, LEM3, PHA2, ATP11, EMW1, KRI1, MRPS18, RPS19B, RPL18B, CLA4, PUS4, MID1, RFC3, MRPL10, ERG24, TOF1, LYP1, PDR17, YIF1, POL2, GIS2, MRPL17, RPA49, CRS1,
VPS75, SUI1, KEX2, SIN4, BNI4, SSU72, ADE12, ALG9, RAP1, PEX17, RRG9, SSB2, KAR1, UBP10, MRPL19, IPI3, RPS3, MRPL22, NOP13, BNI5, RIA1, YNL162W-A, YCK2, GIM3, RPC31,
AAH1, NAM9, KRE33, TOM22, NAF1, NMA111, MRP35, TOM70, NCS2, RPC19, DBP2, NOP15, POL1, RPS7B, TCB2, MKT1, SWS2, NIS1, IMP4, MSK1, RNH201, TOM7, RPL16B, RPL9B, SUN4,
AQR1, GCD10, NOP2, YNL058C, OCA2, ALG11, YNL046W, GPI15, KTR5, RCM1, HDA1, YNL018C, PUB1, PYP1, MRP7, RLP7, DOM34, RPC34, NRM1, URK1, PHO91, SMM1, TIM23, ATP23, YNR021W,
MRPL50, SNF12, MPP6, CPR8, ZNG1, MRPS12, RSM19, DBP6, MRX15, COQ2, MVD1, TRM112, BRE5, POP2, NOG2, ESF2, HOL1, FRE4, DSE4, ENB1, ZPS1, FRE7, DCP1, CTR9, NOP8,
CDC33, BSC6, RPL25, TRM13, TRM11, HRP1, RPS19A, RPL18A, PAP2, PTH4, WSC3, SDD3, WRS1, HMI1, TRM10, YPQ1, SPO21, REX4, BRX1, MDM20, RIB2, PRS5, GPM3, SPE2, NOP12,
RPS15, RPP2A, MSE1, GAS5, YOL029C, YAP7, IFM1, TSR4, DIS3, TAT2, TOS7, ESC8, IRC10, YOL014W, RCL1, PFA4, RRP6, UTP23, TSR3, TIR4, AUS1, PET127, HSP10, SFM1, CIN5,
HIR2, TOM6, DBP5, RSB1, ETT1, CKA2, RPL3, ALG8, SGO1, CDC21, BUD21, ATX2, DIA2, YVC1, TMA46, ECM3, CMR2, ARF3, RKI1, RPS7A, NUP1, RAS1, LEU9, CEX1, RPO31,
CAT5, RGA1, ADE2, THI80, ELG1, PNO1, MRPL23, RPB2, PDR5, PET123, SME1, MTR10, SEY1, SWT1, RPS28A, GLN4, LCB4, SER1, TUF1, PEX27, MRM1, HIS3, DED1, GEP3, NOC2,
RET1, NPT1, RPB10, MGM1, STE4, RUD3, ODC2, RPB8, WTM2, MGE1, KIN4, RPL33B, YOR238W, MET7, PUS7, ENV9, SRL1, TMA16, NAT5, GCD1, DSE3, PNT1, PAC1, VPH1, FSF1,
YTM1, CAF20, PLP2, RDL2, RRP36, YPK9, RPS10A, RRS1, UAF30, YOR296W, TIM18, MUM3, RAX1, BIL1, RRG7, SLY41, NOP58, DGK1, RPL20B, SPS4, SFG1, COT1, GNT1, MRS2, ALA1,
UBC11, RPA43, RPA190, YOR342C, MSC6, GDS1, VTS1, PDE2, PRT1, RPS12, MRS6, NUD1, GDH1, FIT2, FIT3, FRE5, YOR387C, FEX1, FEX2, SAM4, DIM1, DIP5, KEL3, BBP1, HFI1,
VIK1, YAH1, RPL36B, RBD2, SRP68, CIN2, SUI3, RVB2, ALG5, NEW1, BMS1, CBP3, PUS1, NIP7, SRP72, ETL1, APL5, GUP2, RTC6, RTT10, CBC2, TRE1, SPT14, MRPL40, COX10,
MEX67, CDC60, AIM44, TGS1, NOP53, KES1, POC4, RPL33A, UME1, COX11, RPL5, TAF14, NAN1, KAP120, MRP51, CAR1, SYH1, MSD1, FMP30, MGR2, MSY1, NOG1, SSU1, ELP3, SEN54,
RPS9A, RPL21B, GPI2, GCR1, UBP16, YPL068C, TIM50, ALD6, PDR12, MNN9, NOP4, ISM1, MET31, EGD1, TRM44, SUV3, SWI1, MRPS16, RRP12, CHL1, PDH1, AIM45, SUT2, RPA135, MRX21,
TIF6, HTS1, ARP7, GLN1, TIF5, RPL43A, MSF1, TAH18, MAK3, NHP6A, TFB4, ARO7, FCY1, YPR063C, ISA2, SPE3, MED1, TKL1, MRPL51, RPL11A, RPC40, MRD1, PIS1, ALE2, MRI1,
CLB2, CLB5, CTR1, RPS23B, TOM5, RRP9, RRP15, NOC4, ASN1, TIF3, MRP2, JIP5, BSP1, DPB2, RPO26, OPT2, SGE1, ECM1, CNE1, GCV3, ERV46, CLN3, CYC3, RBG1, FUN12,
POP5, MYO4, MAK16, LTE1, PMT2, FUN26, CCR4, FUN30, EFB1, NUP60, SEN34, BUD14, ADE1, KIN3, DFP2, PRM9, YAT1, YAR064W, YAR066W, YAR068W, PHO11, IMD1, MIX23, BNA4, RPL32,
MRP21, RPL23A, BOI1, ALG3, YBL081W, PET112, NUP170, ILS1, RPS8A, AST1, PRS4, CMC2, YBL055C, PIN4, FUI1, URA7, MRPL16, APL3, STU1, SHE1, YBL028C, RPL19B, LSM2, NCL1, PIM1,
POP8, SCT1, ALK2, PDR3, UTP20, HTB2, COQ1, HHT1, GRX7, MNN2, KAP104, FUR4, CHS3, OLA1, YPK3, CDS1, RPL4A, HMT1, SCO1, CHS2, TCM62, RPS11B, REB1, PRP6, ORC2,
TRM7, TIP1, BAP2, TAT1, PFF1, ECM33, RPG1, MIS1, RPL19A, AAC3, IST2, RFC5, POL30, TRL1, SCP160, PRY3, NET1, SMC3, PSF2, UTP18, MRPL8, COA3, NUP82, LOG1, TIM54,
IRC8, MTR4, AIM22, GYP6, YJL043W, NUP192, IRC18, TAD2, HCA4, ECM19, YKR104W, YBR196C-A, YBR219C, YGL007C-A, MIN10, YGL188C-A, YAR010C, YGR109W-A, YGR121W-A, LSO2, YHR022C-A, YHR213W-A, YIL046W-A, CMI7, DPI8,
YLR154W-E, YLR264C-A, YLR285C-A, YMR001C-A, YMR030W-A, YMR230W-A, VMA9, YNL097C-A, YNL042W-B, YOL097W-A, YOL038C-A, MIP6, YOL019W-A, YOL013W-B, YOR293C-A, YPL152W-A, YPR108W-A, YBL005W-A, YBR196C-B, YJL047C-A, AAP1, YHR214C-D, YHR214C-E, YLR412C-A, YOR192C-C

NAC-seq (nascent mRNA-sequencing) (indirect evidence; Pincus 2018, PMID 30332327). Strain BY4741. Condition: YPDA (with  0.002% adenine), 5' heat shock. Genes positively regulated (42):
FES1, SSE2, APA1, HSP30, RPN4, HSP42, AHA1, HSP78, SSA4, SPI1, MDJ1, BTN2, ZPR1, RIE1, KSP1, GRE3, SSC1, UBI4, HSP104, SSA2, CPR6, HSP60, TMA10, HSC82, HCH1,
APJ1, YDJ1, SIS1, BSC5, IRA2, HSP10, STI1, HRK1, MBF1, ATG41, HSP82, SSE1, PIN3, CUR1, SSA1, HSP26, KAR2

Regulon: HSF1 regulon
Systematic name: YGL073W
Product: stress-responsive transcription factor HSF1
